Xanthone Biosynthetic Pathway in Plants: A Review
Xanthone Biosynthetic Pathway in Plants: A Review. Juwairiah Remali, et al. Front Plant Sci. 2022;13:809497. PMC9024401, F2

The core xanthone biosynthesis pathway in plants. The shikimate pathway supplies shikimate and L-phenylalanine precursors (detailed pathway is provided in ) to produce benzophenone intermediates, in particular 2,3′,4,6-tetrahydroxybenzophenone isomers used for downstream xanthone biosynthesis. In Gentianaceae family, 3-hydroxybenzoic acid is formed from shikimate and subsequently to 3-hydroxybenzoyl-CoA and later 2,4,5′6-tetrahydroxybenzophenone. Meanwhile, Hypericaceae family utilizes L-phenylalananine-dependent pathway through several more reactions to produce 2,4,6-trihydroxybenzophenone and later the 2,3′,4,6-tetrahydroxybenzophenone. This latter reaction requires B3′H activity of which can be catalyzed by both CYP81AA1 or CYP81AA2 enzymes in Hypericum. Multiple arrows indicate multiple steps between intermediates while dotted arrows indicate hypothesized/proposed pathways. Protein activities that have been detected at molecular level are shown in bold while normal font type indicates protein activities detected at biochemical level (refer to ). The two arrows (one unbroken line and one dotted) for Cinnamoyl-CoA hydratase/lyase (CHL) indicate that the enzymatic reaction has been characterized at the biochemical level from a crude protein extract, but whether this involves one or two enzymatic steps is yet to be validated at the molecular level. 3BZL, 3-hydroxybenzoate-CoA ligase; ATP, adenosine triphosphate; AMP, adenosine monophosphate; BD, benzaldehyde dehydrogenase; BZL, benzoate-CoA ligase; B3′H, benzophenone 3′-hydroxylase; BPS, benzophenone synthase; CHL, cinnamoyl-CoA hydratase/lyase; CNL, cinnamate-CoA ligase; CoASH, coenzyme A; NADPH, reduced nicotinamide adenine dinucleotide phosphate; PAL, phenylalanine ammonia-lyase; PPi, inorganic pyrophosphate.

Text mining of the figure suggests these Mus musculus genes: oh, bd, H20
